Pathway: glycerophospholipid metabolism
Organism: Polaromonas naphthalenivorans (strain CJ2)

Class: Membrane lipid metabolism

Member: Glycerol-3-phosphate dehydrogenase [NAD(P)+], gene gpsA (Pnap_0931), UniProt A1VKS0, EC 1.1.1.94
  dihydroxyacetone phosphate + NADH + H(+) => sn-glycerol 3-phosphate + NAD(+) [RHEA:11092]
  dihydroxyacetone phosphate + NADPH + H(+) => sn-glycerol 3-phosphate + NADP(+) [RHEA:11096]
  Location: Cytoplasm
  Function: Catalyzes the reduction of the glycolytic intermediate dihydroxyacetone phosphate (DHAP) to sn-glycerol 3-phosphate (G3P), the key precursor for phospholipid synthesis.
  Evidence for the pathway: by sequence model
